Genipinine
KEGG compound C22675

[Properties]
Formula: C11H15NO3
Exact mass: 209.1052
Mol weight: 209.24

[Classification]
Dietary phytochemicals [br08012.html] > Other phytochemicals

[Cross-references]
CAS: 139682-15-8
PubChem: 497620031
